# NASP (nuclear autoantigenic sperm protein)

Organism: Homo sapiens
Source: PhosphoSitePlus regulatory sites

Modified sites with a known effect (1):
- S158 phosphorylation: TEEMPNDsVLENKSL | function: molecular association, regulation | protein binding: TRAF6 (disrupted) | note: mounting of an effective immune response during sepsis | PMID 29733298

Protein type: Cell cycle regulation
UniProt: P49321-2
